Cerebellin-1 (gene CBLN1, UniProt P23435, HMDBP12723); also called Precerebellin

Organism: Homo sapiens
Specific function: Required for synapse integrity and synaptic plasticity. During cerebellar synapse formation, essential for the matching and maintenance of pre- and post-synaptic elements at parallel fiber-Purkinje cell synapses, the establishment of the proper pattern of climbing fiber-Purkinje cell innervation, and induction of long-term depression at parallel fiber-Purkinje cell synapses. Plays a role as a synaptic organizer that acts bidirectionally on both pre- and post-synaptic components. On the one hand induces accumulation of synaptic vesicles in the pre-synaptic part by binding with NRXN1 and in other hand induces clustering of GRID2 and its associated proteins at the post-synaptic site through association of GRID2. NRXN1-CBLN1-GRID2 complex directly induces parallel fiber protrusions that encapsulate spines of Purkinje cells leading to accumulation of GRID2 and synaptic vesicles. Required for CBLN3 export from the endoplasmic reticulum and secretion (By similarity). NRXN1-CBLN1-GRID2 complex mediates the D-Serine-dependent long term depression signals and AMPA receptor endocytosis (PubMed:27418511). Essential for long-term maintenance but not establishment of excitatory synapses (By similarity). Inhibits the formation and function of inhibitory GABAergic synapses in cerebellar Purkinje cells (By similarity).The cerebellin peptide exerts neuromodulatory functions. Directly stimulates norepinephrine release via the adenylate cyclase/PKA-dependent signaling pathway; and indirectly enhances adrenocortical secretion in vivo, through a paracrine mechanism involving medullary catecholamine release (By similarity).
Domains: C1q (PF00386)

Associated metabolites
Cerebellin

Gene Ontology
Biological process: nervous system development; regulation of postsynaptic density assembly; positive regulation of synapse assembly; regulation of presynapse assembly; maintenance of synapse structure; heterophilic cell-cell adhesion; negative regulation of excitatory postsynaptic membrane potential; negative regulation of inhibitory synapse assembly; protein secretion; synapse organization; cerebellar granule cell differentiation; synaptic transmission; positive regulation of long-term synaptic depression
Cellular component: glutamatergic synapse; collagen-containing extracellular matrix; parallel fiber to Purkinje cell synapse; extracellular region; synaptic cleft; postsynaptic membrane
Molecular function: identical protein binding

References
PMID 14702039, PMID 15489334, PMID 2760624, PMID 1704129, PMID 27418511